A biochemical reaction

[Equation]
Salicylate <=> Phenol + CO2

[Compounds]
  CO2 (C00011, CO2)
  Phenol (C00146, C6H6O)
  Salicylate (C00805, C7H6O3)

[Substrate-product pairs]
  Phenol / Salicylate (RC00390)

This reaction is salicylate carboxy-lyase.
KEGG reaction R09539

[Enzymes]
  salicylate decarboxylase (EC 4.1.1.91)

[Cross-references]
  RHEA: 30706
